WWC1
Organism: Homo sapiens
Identifier: Q8IX03
Protein name: Protein KIBRA

Regulation collected from pathway and interaction resources:
AURKA (Aurora kinase A) acts on WWC1 [PhosphoSite, SIGNOR, Sparser, iPTMnet; PMID 22784093, 21878642, 23493077]
PRKCZ (Protein kinase C zeta type) acts on WWC1 [HINT, HPRD, InnateDB, LMPID, Lit-BM-17, PhosphoPoint, PhosphoSite, SIGNOR, iPTMnet; PMID 15081397, 33961781]
AURKB (Aurora kinase B) acts on WWC1 [PhosphoSite, SIGNOR, iPTMnet; PMID 21878642]
MAPK1 (Mitogen-activated protein kinase 1) acts on WWC1 [PhosphoSite, SIGNOR, iPTMnet; PMID 24269383]
MAPK3 (Mitogen-activated protein kinase 3) acts on WWC1 [PhosphoSite, SIGNOR, iPTMnet; PMID 24269383]
RPS6KA1 (Ribosomal protein S6 kinase alpha-1) activates WWC1 [HPRD, PhosphoSite, REACH, SIGNOR, iPTMnet, phosphoELM; PMID 24269383]
RPS6KA3 (Ribosomal protein S6 kinase alpha-3) activates WWC1 [HPRD, PhosphoSite, SIGNOR, iPTMnet, phosphoELM; PMID 24269383]
Signalling regulators without a cited paper, each acts on WWC1: ATM [PhosphoSite, REACH, Sparser]; CDK1 [PhosphoSite, REACH, Sparser, iPTMnet]
ESR1 (Estrogen receptor) regulates transcription of WWC1 [ENCODE-proximal, HOCOMOCO, HTRIdb, PAZAR, ReMap, DoRothEA confidence B; PMID 18414489]
MYCN (N-myc proto-oncogene protein) induces transcription of WWC1 [HTRI, HTRIdb, ReMap, DoRothEA confidence B; PMID 16093321]
TCF7L2 (Transcription factor 7-like 2) induces transcription of WWC1 [ReMap, TRRUST, DoRothEA confidence B; PMID 24072042]
YAP1 (Transcriptional coactivator YAP1) induces transcription of WWC1 [SIGNOR; PMID 21233212]
Phosphorylation at Ser539 by AURKA [PhosphoSite, SIGNOR, Sparser; PMID 21878642, 23493077]; AURKB [PhosphoSite, SIGNOR; PMID 21878642]
Phosphorylation at Ser542 by MAPK3 [PhosphoSite]; MAPK1 [PhosphoSite]; CDK1 [PhosphoSite, REACH, Sparser]
Phosphorylation at Ser548 by MAPK3 [PhosphoSite, SIGNOR; PMID 24269383]; MAPK1 [PhosphoSite, SIGNOR; PMID 24269383]
Phosphorylation at Thr929 by RPS6KA1 [HPRD, PhosphoSite, REACH, SIGNOR, phosphoELM; PMID 24269383]; RPS6KA3 [HPRD, PhosphoSite, SIGNOR, phosphoELM; PMID 24269383]
Phosphorylation at Ser931 by CDK1 [PhosphoSite, REACH, Sparser]
Phosphorylation at Ser947 by RPS6KA1 [HPRD, PhosphoSite, SIGNOR, phosphoELM; PMID 24269383]; RPS6KA3 [HPRD, PhosphoSite, SIGNOR, phosphoELM; PMID 24269383]
Phosphorylation at Ser975 by PRKCZ [HPRD, KEA, PhosphoSite, SIGNOR; PMID 15081397]
Phosphorylation at Ser978 by PRKCZ [HPRD, KEA, PhosphoSite, SIGNOR; PMID 15081397]
Phosphorylation at Thr1006 by ATM [PhosphoSite, REACH, Sparser]
Binding partners, no direction known: AIFM1 [HPRD, SPIKE; PMID 16169070, 17145710]; CDC73 [HPRD, SPIKE; PMID 16169070]; DDN [HPRD, LMPID; PMID 12559952, 18596123]; FAM219A [HPRD, SPIKE; PMID 16169070, 17145710]; FEZ1 [HPRD, Lit-BM-17; PMID 16484223]; LRIF1 [HPRD, SPIKE; PMID 16169070]

Intercellular roles and location: intracellular
SIGNOR pathways: Hippo Signaling